Organism: Bacillus pumilus (strain SAFR-032)

Sub-pathway: L-glutamate from L-proline
Step 2 of 2: 1-pyrroline-5-carboxylate dehydrogenase, gene rocA (BPUM_0301), UniProt A8F9T1, EC 1.2.1.88
  L-glutamate 5-semialdehyde + NAD(+) + H2O = L-glutamate + NADH + 2 H(+) [RHEA:30235]
  Evidence for the pathway: by sequence model

Pathway: L-proline degradation into L-glutamate (amino-acid degradation) in Bacillus pumilus (strain SAFR-032).
